Organism: Lawsonia intracellularis (strain PHE/MN1-00)

Sub-pathway: biotin from 7,8-diaminononanoate
Step 1 of 2: ATP-dependent dethiobiotin synthetase BioD, gene bioD (LI0425), UniProt Q1MR97, EC 6.3.3.3
  (7R,8S)-7,8-diammoniononanoate + CO2 + ATP = (4R,5S)-dethiobiotin + ADP + phosphate + 3 H(+) [RHEA:15805]
  Cofactors: Mg(2+)
  Location: Cytoplasm
  Evidence for the pathway: by sequence model
Step 2 of 2: Biotin synthase, gene bioB (LI0420), UniProt Q1MRA1, EC 2.8.1.6
  (4R,5S)-dethiobiotin + (sulfur carrier)-SH + 2 reduced [2Fe-2S]-[ferredoxin] + 2 S-adenosyl-L-methionine = (sulfur carrier)-H + biotin + 2 5'-deoxyadenosine + 2 L-methionine + 2 oxidized [2Fe-2S]-[ferredoxin] [RHEA:22060]
  Cofactors: [4Fe-4S] cluster, [2Fe-2S] cluster
  Evidence for the pathway: by sequence model

Pathway: biotin biosynthesis (cofactor biosynthesis) in Lawsonia intracellularis (strain PHE/MN1-00).
